potassium channel subfamily K member 16
KEGG ortholog K04924
Symbol: KCNK16, K2P16.1

Functional classification
  KEGG Orthology (KO) > Brite Hierarchies > Protein families: signaling and cellular processes > Ion channels
  Ion channels > Voltage-gated cation channels > Potassium channel, two-pore domain (K2P)

Genes in model organisms
  Homo sapiens (human): KCNK16
  Mus musculus (house mouse): Kcnk16
  Rattus norvegicus (rat): Kcnk16

Cross-references
  GO: 0022841
  TC: 1.A.1.9.10

References
  Han J et al. Functional properties of four splice variants of a human pancreatic tandem-pore K+ channel, TALK-1. Am J Physiol Cell Physiol 285:C529-38 (2003) doi:10.1152/ajpcell.00601.2002
